Regulatory effect of methylation levels of bone metabolism-related genes on bone formation (; ; ; ; ; ; ; ; )
The Roles of Epigenetics Regulation in Bone Metabolism and Osteoporosis. Fei Xu, et al. Front Cell Dev Biol. 2020;8:619301. PMC7868402, FIGURE 3

Regulatory effect of methylation levels of bone metabolism-related genes on bone formation (; ; ; ; ; ; ; ; ). RUNX2 and OSX are specific transcription factors, which synergistically regulate the expression of bone-specific genes, including those encoding ALP, type I collagen and OCN. BMP2 is a key bone growth factor that can stimulate MSCs to differentiate into osteoblasts by inducing the expression of genes such as those encoding RUNX2, OSX, and OCN. The hypermethylation of the BMP2 promoter region in osteoblasts leads to downregulation of bone formation markers. SOST, a glycoprotein mainly secreted by osteoblasts, can inhibit osteoblast differentiation by inhibiting Wnt signal transduction and negatively regulates bone formation. The hypermethylation of SOST can inhibit SOST gene translation and promote the osteoclast differentiation. DNA methylation can regulate the transcription and expression of Wnt/β-catenin signalling pathway molecules, so as to regulate the differentiation and function of osteoblasts. OPG/RANK/RANKL is the main regulator of the balance between osteoblasts and osteoclasts. The methylation of these gene promoter regions can regulate the expression of corresponding genes, thus affecting the differentiation and function of osteoblast/osteoclast, and finally affecting the dynamic balance between bone formation and bone absorption in the process of bone remodeling ().

Possible Homo sapiens genes, matched automatically to the figure's text: BMP2, RUNX2, SOST
